PCDHB5
Organism: Homo sapiens
Protein name: Protocadherin beta-5

Ligands in cell-cell communication lists:
1. PCDHB5 (Protocadherin beta-5): listed by CellChatDB v2, ConnectomeDB2025; PCDH signalling; cell-cell contact; inferred from the human pair; PMID 35253643, 32694982, 25171406